# xylitol kinase
EC 2.7.1.122
Class: Transferases > Transferring phosphorus-containing groups > Phosphotransferases with an alcohol group as acceptor
Systematic name: ATP:xylitol 5-phosphotransferase

Reaction
ATP + xylitol = ADP + xylitol 5-phosphate

Reactions in KEGG
ATP + Xylitol <=> ADP + Xylitol 5-phosphate (R02136)

Substrates
ATP; xylitol

Products
ADP; xylitol 5-phosphate

History
EC 2.7.1.122 created 1989

References
Assev S and Rolla G. Evidence for presence of a xylitol phosphotransferase system in Streptococcus mutans OMZ 176. Acta Pathol Microbiol Immunol Scand [B] 92:89-92 (1984) PMID:6730972
